A lipid-related gene of Danio rerio (LIPID MAPS Proteome Database).

GO process: transport (IEA)
GO component: integral component of membrane (IEA)
Domains: Mitochondrial carrier domain; Mitochondrial substrate/solute carrier

Name of this entry: slc25a20, solute carrier family 25 (carnitine/acylcarnitine translocase), member 20 (Danio rerio).